A compound

Properties:
Formula: C16H19NO3
Exact mass: 273.1365
Mol weight: 273.33

Classification:
Phytochemical compounds > Alkaloids > Alkaloids derived from tryptophan and anthranilic acid > Quinoline alkaloids

Name of this compound: Lunacrine
KEGG compound C10711

Cross-references:
CAS: 82-40-6
PubChem: 12894
KNApSAcK: C00002181
NIKKAJI: J9.326B
